Causal activity model. Organism: Mus musculus.

1. activity of Ap3b1 [mutant phenotype: PMID 31272455]
   is causally upstream of or within, negative effect (-) step 2 (regulation of catalytic activity) [mutant phenotype: PMID 31272455]
2. regulation of catalytic activity
   input: Akt1 [PMID 31272455]
3. activity of Ap3b1 [mutant phenotype: PMID 31272455]
   is causally upstream of or within, negative effect (-) step 4 (mRNA transcription by RNA polymerase II) [mutant phenotype: PMID 31272455]
4. mRNA transcription by RNA polymerase II
   input: Mmp2 [PMID 31272455]; Mmp9 [PMID 31272455]
   part of: gene expression (input Mmp2; input Mmp9) [PMID 31272455]
5. activity of Akt1 [mutant phenotype: PMID 31272455]
   is causally upstream of or within, positive effect (+) gene expression [mutant phenotype: PMID 31272455]
6. activity of Hps1 [mutant phenotype: PMID 31272455]
   is causally upstream of or within, negative effect (-) gene expression [mutant phenotype: PMID 31272455]

Gene products: Akt1, Ap3b1, Hps1, Mmp2, Mmp9

Model: Mouse Ap3b1 PMID:31272455